Iron regulation at the cellular level in cardiomyocytes and CNS
Molecular Mechanisms of Iron Metabolism and Overload. Aditi Tayal, et al. Biomedicines. 2025 Sep;13(9). PMC12467715, F4

Iron regulation at the cellular level in cardiomyocytes and CNS. (Left Panel): In cardiomyocytes, iron binds to transferrin receptor 1 (TFR1). Non-transferrin-bound iron (NTBI) uptake in the heart is primarily facilitated by the ZIP metal ion transporter SLC39A14. Additional NTBI transporters in cardiac cells include L-type and T-type calcium (Ca2+) channels. Hepcidin regulates iron levels by promoting ferroportin (FPN) degradation. Ferroptosis is suppressed by hypoxia-inducible factors (HIFs), SLC7A11, and glutathione peroxidase 4 (GPX4)—through enhanced iron uptake and upregulation of TFR1 expression. (Right Panel): Iron uptake in CNS occurs via two main pathways: Fe2+ is imported by divalent metal transporter 1 (DMT1) after extracellular Fe3+ is reduced by ferrireductase STEAP3, while transferrin-bound Fe3+ is taken up through TFR-mediated endocytosis. Intracellularly, Fe3+ is converted to Fe2+ by STEAP3, and heme-bound iron is released by heme oxygenases (HO-1 and HO-2), contributing to the labile iron pool. Excess Fe2+, however, generate reactive oxygen species (ROS), leading to oxidative stress. To prevent this, cells store Fe3+ in ferritin, which is mobilized during high energy demand via NCOA4-mediated ferritinophagy. Lastly, iron is exported extracellularly as Fe2+ through the iron exporter ferroportin. (Illustration by the authors)

Automatic matches of the figure's words to Homo sapiens gene names (unchecked): TF, STEAP3, SLC39A14, DNMT1, NCOA2, SLC7A11, GPX4, KEAP1
